MAPK8 (mitogen-activated protein kinase 8)
Homo sapiens, Phospho.ELM

Substrates and sites (15):
- BCL2L1 (BCL2 like 1): T47 APEGTESEMETPSAINGNPSW; S62 NGNPSWHLADSPAVNGATGHS; T115 FSDLTSQLHITPGTAYQSFEQ; PMID 10617621, 12633850
- PPARG (peroxisome proliferator activated receptor gamma): S112 YQSAIKVEPASPPYYSEKTQL; PMID 9030579
- ATN1 (atrophin 1): S734 EPAEEYETPESPVPPARSPSP; PMID 12812981
- HNRNPK (heterogeneous nuclear ribonucleoprotein K): S353 ETWDSAIDTWSPSEWQMAYEP; PMID 11259409
- YWHAB (tyrosine 3-monooxygenase/tryptophan 5-monooxygenase activation protein beta): S186
- BCL2L11 (BCL2 like 11): S44 TSLQTEPQDRSPAPMSCDKST; PMID 12591950
- MAPK8IP1 (mitogen-activated protein kinase 8 interacting protein 1): T103 QMDLIDATGDTPGAEDDEEDD; PMID 12756254
- JUN (Jun proto-oncogene, AP-1 transcription factor subunit): S63 LRAKNSDLLTSPDVGLLKLAS; S73 SPDVGLLKLASPELERLIIQS; PMID 8137421, 11948398
- BCL2 (BCL2 apoptosis regulator): S70 AASRDPVARTSPLQTPAAPGA; S87 APGAAAGPALSPVPPVVHLTL; PMID 10567572
- FOXO4 (forkhead box O4): T451 ASAPIPKALGTPVLTPPTEAA; T455 IPKALGTPVLTPPTEAASQDR; PMID 15538382
- SFN (stratifin): S186 FSVFHYEIANSPEEAISLAKT; PMID 15071501
- APLP2 (amyloid beta precursor like protein 2): T736 HGIVEVDPMLTPEERHLNKMQ; PMID 14970211
- ATF2 (activating transcription factor 2): T53 DSVIVADQTPTPTRFLKNCEE; PMID 11971971, 11896587
- YWHAZ (tyrosine 3-monooxygenase/tryptophan 5-monooxygenase activation protein zeta): S184 FSVFYYEILNSPEKACSLAKT; PMID 15071501
- KRT8 (keratin 8): S74 TAVTVNQSLLSPLVLEVDPNI; PMID 11781324
